Candidate Homo sapiens genes, from OCR of the figure and alias matching: APC, PROC, HLA-C, CD274, PDCD1, RPL17

Caption: Inhibitory signaling of PD-1 and PD-L1 inhibitors. PD-1 is present on T-cells, antigen presenting cells, macrophages, and regulatory T-cells (Tregs). Linkage of PD-1 with its ligands results in downregulation of proliferation and immune response of T-cells. Inhibiting the PD-1 or PD-L1 pathway reverses this action and upregulates immune activity. The figure was created with BioRender.com.
Paper: Emerging Role of PD-1/PD-L1 Inhibitors in Chronic Liver Diseases. Vishakha Singh, et al. Front Pharmacol. 2021;12:790963. PMC8733625, F2
Pathway figure: Emerging Role of PD-1/PD-L1 Inhibitors in Chronic Liver Diseases
